Pathway figure: Microbiota-induced expression of MMPs in ECM remodeling during IBD and CRC
Paper: Matrix Dynamics and Microbiome Crosstalk: Matrix Metalloproteinases as Key Players in Disease and Therapy. Paraskevi Ioannou, et al. Int J Mol Sci. 2025 Apr;26(8). PMC12027064, F3
Candidate Homo sapiens genes, from OCR of the figure and alias matching: MMP1, IL10, TNF, CD4, TLR4

Caption: Schematic representation of the microbiota-induced expression of MMPs in ECM remodeling during IBD and CRC. In IBD, Bacteroidetes mainly produce acetate and propionate, while Firmicutes generate butyrate. SCFAs regulate MMP expression in IBD; propionate and butyrate reduce IL-1β- and TNF-α-induced MMP-1 and MMP-3 secretion, while lactate suppresses TNF-α-induced MMP-9 via GPR81, preserving intestinal barrier integrity. Butyrate inhibits NF-κB activation, reducing ECM degradation, though prolonged low-dose exposure increases pro-MMP-2 and pro-MMP-9 alongside TIMP-1 and TIMP-2, preventing active MMP-2 formation. In CRC, LPS, a key component of Gram-negative bacteria like S. marcescens and E. coli, contributes to IBD by activating the TLR-4/NF-κB pathway, leading to gut barrier dysfunction and promoting CRC. Elevated MMP-9 levels disrupt tight junctions, increasing intestinal permeability. This figure was created with BioRender.com
